Type: synthetic organic

Targets:
CREB binding lysine acetyltransferase [CREBBP] (inhibitor, inhibition, selective; pKd 6.8; human)
EP300 lysine acetyltransferase [EP300] (inhibitor, inhibition; pKd 6.2; human)

Ligand: I-CBP112